Organism: Homo sapiens
Source: PhosphoSitePlus regulatory sites

Modified sites with a known effect (3):
- S1107 phosphorylation: LPDSRRGsSSSGDPP | function: activity, inhibited | PMID 19131331
- S1198 phosphorylation: TPLRRAEsLDPRPLR | process: signaling pathway regulation | PMID 16917542
- S2137 phosphorylation: RDLRRLYsVDAQGFL | function: activity, inhibited | PMID 38001892

Protein: CACNA1H (calcium voltage-gated channel subunit alpha1 H)
Protein type: Cell development/differentiation; Channel, calcium; Membrane protein, integral; Membrane protein, multi-pass
UniProt: O95180
